Automatic matches of the figure's words to Homo sapiens gene names (unchecked): NFKB1, IK, CXCL8, CCL2

Caption: NF-κB activation involves several steps, including: 1) Phosphorylation of the inhibitor IκB molecule; 2) Ubiquitination of the inhibitor IκB molecule, which targets it for degradation (L. reuteri acts here); 3) Degradation of the inhibitor IκB molecule by the proteasome (VSL#3 acts here); 4) Translocation of NF-κB to the nucleus, now in active form; 5) Binding of NF-κB to pro-inflammatory gene targets in the nucleus; 6) Production of the gene products of inflammatory gene targets (e.g., MCP-1, IL-8) (E. coli Nissle, L. reuteri act here)
Paper: Probiotics and Gastrointestinal Disease: Clinical Evidence and Basic Science. Elaine O. Petrof. Antiinflamm Antiallergy Agents Med Chem. ;8(3):260-269. PMC2947383, F3
Pathway figure: Probiotics and Gastrointestinal Disease: Clinical Evidence and Basic Science
